Amino Acid Biosynthesis in Methanococcus maripaludis
Subsystem of Richards2016 - Genome-scale metabolic reconstruction of Methanococcus maripaludis (iMR539) (BioModels BIOMD0000001099), a genome-scale metabolic model of Methanococcus maripaludis. It holds 14 reactions and 11 genes.

1. L-Aspartate:2-oxoglutarate aminotransferase, EC 2.6.1.1
   L-Aspartate + 2-Oxoglutarate ⇌ Oxaloacetate + L-Glutamate  (cytosol)
   Genes: MMP1396 or MMP1216 or MMP1072 or MMP0391 or MMP1527

2. L-Tyrosine:2-oxoglutarate aminotransferase, EC 2.6.1.1, 2.6.1.1, 2.6.1.9, 2.6.1.5, 2.6.1.57, 2.6.1.9
   2-Oxoglutarate + L-Tyrosine ⇌ L-Glutamate + p-hydroxyphenylpyruvate  (cytosol)
   Genes: (MMP0315 and MMP0316) or (MMP0713 and MMP0714)

3. L-Isoleucine:2-oxoglutarate aminotransferase, EC 2.6.1.42
   2-Oxoglutarate + L-Isoleucine ⇌ L-Glutamate + 3MOP  (cytosol)
   Genes: MMP0132

4. L-Valine:2-oxoglutarate aminotransferase, EC 2.6.1.42, 2.6.1.6
   2-Oxoglutarate + L-Valine ⇌ 3-Methyl-2-oxobutanoate + L-Glutamate  (cytosol)
   Genes: MMP0132

5. L-Phenylalanine:2-oxoglutarate aminotransferase, EC 2.6.1.1, 2.6.1.1, 2.6.1.9, 2.6.1.5, 2.6.1.57, 2.6.1.58, 2.6.1.9
   2-Oxoglutarate + L-Phenylalanine ⇌ L-Glutamate + Phenylpyruvate  (cytosol)
   Genes: (MMP0315 and MMP0316) or (MMP0713 and MMP0714)

6. 4-Hydroxy-L-glutamate:2-oxoglutarate aminotransferase, EC 2.6.1.23, 2.6.1.1
   2-Oxoglutarate + 4-Hydroxy-L-glutamate ⇌ L-Glutamate + 4-Hydroxy-2-oxoglutarate  (cytosol)
   Genes: MMP1396 or MMP1216 or MMP1072

7. L-Tryptophan:2-oxoglutarate aminotransferase, EC 2.6.1.27
   2-Oxoglutarate + L-Tryptophan ⇌ L-Glutamate + Indolepyruvate  (cytosol)
   Genes: (MMP0315 and MMP0316) or (MMP0713 and MMP0714)

8. indolepyruvate ferredoxin oxidoreductase
   CoA + Oxidizedferredoxin + Indolepyruvate ⇌ H+ + CO2 + Reducedferredoxin + S-2-(Indol-3-yl)acetyl-CoA  (cytosol)
   Genes: (MMP0315 and MMP0316) or (MMP0713 and MMP0714)

9. Hydroxyphenylpyruvate ferredoxin oxidoreductase
   CoA + Oxidizedferredoxin + p-hydroxyphenylpyruvate ⇌ H+ + CO2 + Reducedferredoxin + 4-Hydroxyphenylacetyl-CoA  (cytosol)
   Genes: (MMP0315 and MMP0316) or (MMP0713 and MMP0714)

10. Phenylpyruvate ferredoxin oxidoreductase
   CoA + Oxidizedferredoxin + Phenylpyruvate ⇌ H+ + CO2 + Reducedferredoxin + Phenylacetyl-CoA  (cytosol)
   Genes: (MMP0315 and MMP0316) or (MMP0713 and MMP0714)

11. Undecaprenyl-diphospho-N-acetylmuramoyl-(N-acetylglucosamine)-, EC 6.3.1.2
   ATP + NH3 + Undecaprenyl-diphospho-N-acetylmuramoyl-(N-acetylglucosamine)-L-alanyl-D-glutamyl-L-lysyl-D-alanyl-D-alanine → H+ + Phosphate + ADP + Undecaprenyl-diphospho-N-acetylmuramoyl-(N-acetylglucosamine)-L-alanyl-D-glutaminyl-L-lysyl-D-alanyl-D-alanine  (cytosol)
   Genes: MMP1206

12. Indoleacetate:CoA ligase
   H+ + CoA + ATP + Indoleacetate → PPi + AMP + S-2-(Indol-3-yl)acetyl-CoA  (cytosol)
   Genes: (MMP0315 and MMP0316) or (MMP0713 and MMP0714)

13. 4-Hydroxyphenylacetate:CoA ligase (AMP-forming), EC 6.2.1.30, 6.2.1.-
   H+ + CoA + ATP + 4-Hydroxyphenylacetate → PPi + AMP + 4-Hydroxyphenylacetyl-CoA  (cytosol)
   Genes: (MMP0315 and MMP0316) or (MMP0713 and MMP0714)

14. Phenylacetate:CoA ligase, EC 6.2.1.30
   CoA + ATP + PACT → PPi + AMP + Phenylacetyl-CoA  (cytosol)
   Genes: (MMP0315 and MMP0316) or (MMP0713 and MMP0714)